Reaction catalysed:
- (2R)-3-phosphoglycerate + ATP = (2R)-3-phospho-glyceroyl phosphate + ADP
Rhea reactions: (2R)-3-phosphoglycerate + ATP = (2R)-3-phospho-glyceroyl phosphate + ADP (RHEA:14801)
Cofactors recorded on its proteins: Mg(2+) (81)
Pathways recorded on its proteins:
- Carbohydrate degradation; glycolysis; pyruvate from D-glyceraldehyde 3-phosphate (712)
- Carbohydrate biosynthesis; Calvin cycle (11)
- Carbohydrate degradation; glycolysis; D-glyceraldehyde 3-phosphate from glycerone phosphate (1)

- Methanobacterium bryantii: pgk (P20972)
- Methanocaldococcus jannaschii (strain ATCC 43067 / DSM 2661 / JAL-1 / JCM 10045 / NBRC 100440) (Methanococcus jannaschii): pgk (Q58058)
- Methanococcus maripaludis (strain DSM 14266 / JCM 13030 / NBRC 101832 / S2 / LL): pgk (P62423)
- Methanocorpusculum labreanum (strain ATCC 43576 / DSM 4855 / Z): pgk (A2SSW4)
- Methanopyrus kandleri (strain AV19 / DSM 6324 / JCM 9639 / NBRC 100938): pgk (Q8TUU1)
- Methanosarcina acetivorans (strain ATCC 35395 / DSM 2834 / JCM 12185 / C2A): pgk1 (Q8TMI8), pgk2 (Q8TK32)
- Methanosarcina mazei (strain ATCC BAA-159 / DSM 3647 / Goe1 / Go1 / JCM 11833 / OCM 88) (Methanosarcina frisia): pgk (Q8PZK7)
- Methanothermobacter thermautotrophicus (strain ATCC 29096 / DSM 1053 / JCM 10044 / NBRC 100330 / Delta H) (Methanobacterium thermoautotrophicum): pgk (O27121)
- Methanothermus fervidus (strain ATCC 43054 / DSM 2088 / JCM 10308 / V24 S): pgk (P20971)
- Methylobacillus flagellatus (strain ATCC 51484 / DSM 6875 / VKM B-1610 / KT): pgk (Q1GZ23)
- Methylobacterium radiotolerans (strain ATCC 27329 / DSM 1819 / JCM 2831 / NBRC 15690 / NCIMB 10815 / 0-1): pgk (B1M787)
- Methylococcus capsulatus (strain ATCC 33009 / NCIMB 11132 / Bath): pgk (Q606J5)
- Methylorubrum extorquens (strain CM4 / NCIMB 13688) (Methylobacterium extorquens): pgk (B7KNP6)
- Methylorubrum extorquens (strain PA1) (Methylobacterium extorquens): pgk (A9W5A7)
- Methylorubrum populi (strain ATCC BAA-705 / NCIMB 13946 / BJ001) (Methylobacterium populi): pgk (B1Z980)
- Micrococcus luteus (strain ATCC 4698 / DSM 20030 / JCM 1464 / CCM 169 / CCUG 5858 / IAM 1056 / NBRC 3333 / NCIMB 9278 / NCTC 2665 / VKM Ac-2230) (Micrococcus lysodeikticus): pgk (C5CBP5)
- Microcystis aeruginosa (strain NIES-843 / IAM M-2473): pgk (B0JT86)
- Moorella thermoacetica (strain ATCC 39073 / JCM 9320): pgk (Q2RLU1)
- Mus musculus (Mouse): Pgk1 (P09411), Pgk2 (P09041)
- Mycobacterium avium: pgk (O32848)
- Mycobacterium avium (strain 104): pgk (A0QHY4)
- Mycobacterium bovis (strain ATCC BAA-935 / AF2122/97): pgk (P65701)
- Mycobacterium bovis (strain BCG / Pasteur 1173P2): pgk (A1KIM6)
- Mycobacterium bovis (strain BCG / Tokyo 172 / ATCC 35737 / TMC 1019): pgk (C1AN82)
- Mycobacterium leprae (strain Br4923): pgk (B8ZUP2)
- Mycobacterium leprae (strain TN): pgk (P46712)
- Mycobacterium marinum (strain ATCC BAA-535 / M): pgk (B2HP85)
- Mycobacterium sp. (strain JLS): pgk (A3PZA2)
- Mycobacterium sp. (strain KMS): pgk (A1UFP0)
- Mycobacterium sp. (strain MCS): pgk (Q1B9C1)
- Mycobacterium tuberculosis (strain ATCC 25177 / H37Ra): pgk (A5U2D9)
- Mycobacterium tuberculosis (strain ATCC 25618 / H37Rv): pgk (P9WID1)
- Mycobacterium tuberculosis (strain CDC 1551 / Oshkosh): pgk (P9WID0)
- Mycobacterium ulcerans (strain Agy99): pgk (A0PPN3)
- Mycobacteroides abscessus (strain ATCC 19977 / DSM 44196 / CCUG 20993 / CIP 104536 / JCM 13569 / NCTC 13031 / TMC 1543 / L948) (Mycobacterium abscessus): pgk (B1MC86)
- Mycolicibacterium gilvum (strain PYR-GCK) (Mycobacterium gilvum (strain PYR-GCK)): pgk (A4TC15)
- Mycolicibacterium paratuberculosis (strain ATCC BAA-968 / K-10) (Mycobacterium paratuberculosis): pgk (P62416)
- Mycolicibacterium smegmatis (strain ATCC 700084 / mc(2)155) (Mycobacterium smegmatis): pgk (A0QWW3)
- Mycolicibacterium vanbaalenii (strain DSM 7251 / JCM 13017 / BCRC 16820 / KCTC 9966 / NRRL B-24157 / PYR-1) (Mycobacterium vanbaalenii): pgk (A1T8L1)
- Mycoplasma mycoides subsp. mycoides SC (strain CCUG 32753 / NCTC 10114 / PG1): pgk (P62415)
- Mycoplasmoides gallisepticum (strain R(low / passage 15 / clone 2)) (Mycoplasma gallisepticum): pgk (Q7NBG7)
- Mycoplasmoides genitalium (strain ATCC 33530 / DSM 19775 / NCTC 10195 / G37) (Mycoplasma genitalium): pgk (P47542)
- Mycoplasmoides pneumoniae (strain ATCC 29342 / M129 / Subtype 1) (Mycoplasma pneumoniae): pgk (P78018)
- Mycoplasmopsis pulmonis (strain UAB CTIP) (Mycoplasma pulmonis): pgk (Q98QW4)
- Natronomonas pharaonis (strain ATCC 35678 / DSM 2160 / CIP 103997 / JCM 8858 / NBRC 14720 / NCIMB 2260 / Gabara) (Halobacterium pharaonis): pgk (Q3INZ6)
- Nautilia profundicola (strain ATCC BAA-1463 / DSM 18972 / AmH): pgk (B9L8C3)
- Neisseria gonorrhoeae (strain ATCC 700825 / FA 1090): pgk (Q5F5K5)
- Neisseria gonorrhoeae (strain NCCP11945): pgk (B4RPR1)
- Neisseria meningitidis serogroup A / serotype 4A (strain DSM 15465 / Z2491): pgk (Q9JWS8)
- Neisseria meningitidis serogroup B (strain ATCC BAA-335 / MC58): pgk (Q9K1R0)
- Neisseria meningitidis serogroup C (strain 053442): pgk (A9LZI3)
- Neisseria meningitidis serogroup C / serotype 2a (strain ATCC 700532 / DSM 15464 / FAM18): pgk (A1KWN6)
- Neurospora crassa (strain ATCC 24698 / 74-OR23-1A / CBS 708.71 / DSM 1257 / FGSC 987): pgk-1 (P38667)
- Nicotiana tabacum (Common tobacco): Q42961, Q42962
- Nitratidesulfovibrio vulgaris (strain ATCC 29579 / DSM 644 / CCUG 34227 / NCIMB 8303 / VKM B-1760 / Hildenborough) (Desulfovibrio vulgaris): pgk (P62412)
- Nitratidesulfovibrio vulgaris (strain DP4) (Desulfovibrio vulgaris): pgk (A1VBC3)
- Nitratidesulfovibrio vulgaris (strain DSM 19637 / Miyazaki F) (Desulfovibrio vulgaris): pgk (B8DPM3)
- Nitratiruptor sp. (strain SB155-2): pgk (A6Q539)
- Nitrosococcus oceani (strain ATCC 19707 / BCRC 17464 / JCM 30415 / NCIMB 11848 / C-107): pgk (Q3J7E3)
- Nitrosomonas europaea (strain ATCC 19718 / CIP 103999 / KCTC 2705 / NBRC 14298): pgk (Q82XE8)
- Nitrosomonas eutropha (strain DSM 101675 / C91 / Nm57): pgk (Q0AFQ9)
- Nitrosospira multiformis (strain ATCC 25196 / NCIMB 11849 / C 71): pgk (Q2YC27)
- Nocardia farcinica (strain IFM 10152): pgk (Q5YTQ5)
- Nostoc punctiforme (strain ATCC 29133 / PCC 73102): pgk (B2ITU1)
- Nostoc sp. (strain PCC 7120 / SAG 25.82 / UTEX 2576): pgk (Q8YPR1)
- Notamacropus eugenii (Tammar wallaby) (Macropus eugenii): PGK1 (P29408)
- Novosphingobium aromaticivorans (strain ATCC 700278 / DSM 12444 / CCUG 56034 / CIP 105152 / NBRC 16084 / F199): pgk (Q2G6W8)
- Oceanobacillus iheyensis (strain DSM 14371 / CIP 107618 / JCM 11309 / KCTC 3954 / HTE831): pgk (Q8ENP3)
- Oenococcus oeni (strain ATCC BAA-331 / PSU-1): pgk (Q04G42)
- Onion yellows phytoplasma (strain OY-M): pgk (P62417)
- Orientia tsutsugamushi (strain Boryong) (Rickettsia tsutsugamushi): pgk (A5CDP5)
- Orientia tsutsugamushi (strain Ikeda) (Rickettsia tsutsugamushi): pgk (B3CQC3)
- Paenarthrobacter aurescens (strain TC1): pgk (A1R6H1)
- Pan troglodytes (Chimpanzee): PGK1 (A5A6K4)
- Paracidovorax citrulli (strain AAC00-1) (Acidovorax citrulli): pgk (A1TW90)
- Parafrankia sp. (strain EAN1pec): pgk (A8KYR5)
- Paramecium primaurelia: PGK (O00869)
- Parasynechococcus marenigrum (strain WH8102): pgk (Q7U3V0)
- Pasteurella multocida (strain Pm70): pgk (P57973)
- Pectobacterium atrosepticum (strain SCRI 1043 / ATCC BAA-672) (Erwinia carotovora subsp. atroseptica): pgk (Q6D087)
- Pectobacterium carotovorum subsp. carotovorum (strain PC1): pgk (C6DFH7)
- Pediococcus pentosaceus (strain ATCC 25745 / CCUG 21536 / LMG 10740 / 183-1w): pgk (Q03GW7)
- Pelobacter propionicus (strain DSM 2379 / NBRC 103807 / OttBd1): pgk (A1APN7)
- Pelodictyon phaeoclathratiforme (strain DSM 5477 / BU-1): pgk (B4SHF6)
- Pelotomaculum thermopropionicum (strain DSM 13744 / JCM 10971 / SI): pgk (A5CYN8)
- Penicillium chrysogenum (Penicillium notatum): PGKA (P09188)
- Penicillium citrinum: PGKA (P33161)
- Photobacterium profundum (strain SS9): pgk (P62418)
- Photorhabdus laumondii subsp. laumondii (strain DSM 15139 / CIP 105565 / TT01) (Photorhabdus luminescens subsp. laumondii): pgk (Q7N7Z5)
- Photorhabdus luminescens (Xenorhabdus luminescens): pgk (Q8GF87)
- Physcomitrium patens (Spreading-leaved earth moss) (Physcomitrella patens): P80659
- Picosynechococcus sp. (strain ATCC 27264 / PCC 7002 / PR-6) (Agmenellum quadruplicatum): pgk (B1XNQ1)
- Picrophilus torridus (strain ATCC 700027 / DSM 9790 / JCM 10055 / NBRC 100828 / KAW 2/3): pgk (Q6KYV3)
- Pinus strobus (Eastern white pine): P84731
- Plasmodium falciparum (isolate 3D7): PGK (P27362)
- Pongo abelii (Sumatran orangutan) (Pongo pygmaeus abelii): PGK1 (Q5NVB5)
- Porphyromonas gingivalis (strain ATCC BAA-308 / W83): pgk (Q7MU77)
- Priestia megaterium (strain DSM 319 / IMG 1521) (Bacillus megaterium): pgk (P24269)
- Prochlorococcus marinus (strain AS9601): pgk (A2BNZ0)
- Prochlorococcus marinus (strain MIT 9211): pgk (A9BDF8)
- Prochlorococcus marinus (strain MIT 9215): pgk (A8G2K1)
- Prochlorococcus marinus (strain MIT 9301): pgk (A3PAR3)
- Prochlorococcus marinus (strain MIT 9303): pgk (A2CDG7)
- Prochlorococcus marinus (strain MIT 9312): pgk (Q31CY6)
- Prochlorococcus marinus (strain MIT 9313): pgk (Q7V461)
- Prochlorococcus marinus (strain MIT 9515): pgk (A2BUH2)
- Prochlorococcus marinus (strain NATL1A): pgk (A2C025)
- Prochlorococcus marinus (strain NATL2A): pgk (Q46HH8)
- Prochlorococcus marinus (strain SARG / CCMP1375 / SS120): pgk (Q7VDZ4)
- Prochlorococcus marinus subsp. pastoris (strain CCMP1986 / NIES-2087 / MED4): pgk (Q7V390)
- Prosthecochloris aestuarii (strain DSM 271 / SK 413): pgk (B4S6S2)
- Proteus mirabilis (strain HI4320): pgk (B4EUH8)
- Pseudarthrobacter chlorophenolicus (strain ATCC 700700 / DSM 12829 / CIP 107037 / JCM 12360 / KCTC 9906 / NCIMB 13794 / A6) (Arthrobacter chlorophenolicus): pgk (B8H7M5)
- Pseudoalteromonas atlantica (strain T6c / ATCC BAA-1087): pgk (Q15QK4)
- Pseudoalteromonas translucida (strain TAC 125): pgk (Q3ILL7)
- Pseudomonas aeruginosa (strain ATCC 15692 / DSM 22644 / CIP 104116 / JCM 14847 / LMG 12228 / 1C / PRS 101 / PAO1): pgk (Q9I5Y4)
- Pseudomonas aeruginosa (strain LESB58): pgk (B7V4D9)
- Pseudomonas aeruginosa (strain UCBPP-PA14): pgk (Q02TL3)
- Pseudomonas entomophila (strain DSM 28517 / CCUG 61470 / CECT 7985 / L48): pgk (Q1I3Y0)
- Pseudomonas fluorescens (strain ATCC BAA-477 / NRRL B-23932 / Pf-5): pgk (Q4K4J1)
- Pseudomonas fluorescens (strain Pf0-1): pgk (Q3K5F2)
- Pseudomonas fluorescens (strain SBW25): pgk (C3K3F1)
- Pseudomonas paraeruginosa (strain DSM 24068 / PA7) (Pseudomonas aeruginosa (strain PA7)): pgk (A6UZ15)
- Pseudomonas putida (strain ATCC 47054 / DSM 6125 / CFBP 8728 / NCIMB 11950 / KT2440): pgk (Q88D64)
- Pseudomonas putida (strain ATCC 700007 / DSM 6899 / JCM 31910 / BCRC 17059 / LMG 24140 / F1): pgk (A5W9Z6)
- Pseudomonas putida (strain GB-1): pgk (B0KLY7)
- Pseudomonas putida (strain W619): pgk (B1J302)
- Pseudomonas savastanoi pv. phaseolicola (strain 1448A / Race 6) (Pseudomonas syringae pv. phaseolicola (strain 1448A / Race 6)): pgk (Q48CH7)
- Pseudomonas syringae pv. syringae (strain B728a): pgk (Q4ZM05)
- Pseudomonas syringae pv. tomato (strain ATCC BAA-871 / DC3000): pgk (Q88AK3)
- Pseudothermotoga lettingae (strain ATCC BAA-301 / DSM 14385 / NBRC 107922 / TMO) (Thermotoga lettingae): pgk (A8F5X9)
- Pseudotsuga menziesii (Douglas-fir) (Abies menziesii): P85949
- Psychrobacter cryohalolentis (strain ATCC BAA-1226 / DSM 17306 / VKM B-2378 / K5): pgk (Q1QCY9)
- Psychrobacter sp. (strain PRwf-1): pgk (A5WFD0)
- Pyrobaculum aerophilum (strain ATCC 51768 / DSM 7523 / JCM 9630 / CIP 104966 / NBRC 100827 / IM2): pgk (Q8ZWK6)
- Pyrococcus abyssi (strain GE5 / Orsay): pgk (Q9UZW0)
- Pyrococcus furiosus (strain ATCC 43587 / DSM 3638 / JCM 8422 / Vc1): pgk (P61883)
- Pyrococcus horikoshii (strain ATCC 700860 / DSM 12428 / JCM 9974 / NBRC 100139 / OT-3): pgk (O58965)
- Pyrococcus woesei: pgk (P61884)
- Ralstonia nicotianae (strain ATCC BAA-1114 / GMI1000) (Ralstonia solanacearum): pgk (Q8Y1W6)
- Rattus norvegicus (Rat): Pgk1 (P16617)
- Renibacterium salmoninarum (strain ATCC 33209 / DSM 20767 / JCM 11484 / NBRC 15589 / NCIMB 2235): pgk (A9WT63)
- Rhizobium johnstonii (strain DSM 114642 / LMG 32736 / 3841) (Rhizobium leguminosarum bv. viciae): pgk (Q1MC31)
- Rhizobium leguminosarum bv. trifolii (strain WSM2304): pgk (B5ZPA0)
- Rhizobium meliloti (strain 1021) (Ensifer meliloti) (Sinorhizobium meliloti): pgk (Q92M79)
- Rhizopus niveus: PGK1 (P29405), PGK2 (P29406)
- Rhizorhabdus wittichii (strain DSM 6014 / CCUG 31198 / JCM 15750 / NBRC 105917 / EY 4224 / RW1) (Sphingomonas wittichii): pgk (A5V9J6)
- Rhodococcus erythropolis (strain PR4 / NBRC 100887): pgk (C0ZZF3)
- Rhodococcus jostii (strain RHA1): pgk (Q0S0J4)
- Rhodococcus opacus (strain B4): pgk (C1B4L7)
- Rhodopirellula baltica (strain DSM 10527 / NCIMB 13988 / SH1): pgk (Q7UEX1)
- Rhodopseudomonas palustris (strain ATCC BAA-98 / CGA009): pgk (P62419)
- Rhodospirillum centenum (strain ATCC 51521 / SW): pgk (B6IWR7)
- Rippkaea orientalis (strain PCC 8801 / RF-1) (Cyanothece sp. (strain PCC 8801)): pgk (B7JVE4)
- Roseiflexus castenholzii (strain DSM 13941 / HLO8): pgk (A7NKY6)
- Roseiflexus sp. (strain RS-1): pgk (A5UTB6)
- Roseobacter denitrificans (strain ATCC 33942 / OCh 114) (Erythrobacter sp. (strain OCh 114)) (Roseobacter denitrificans): pgk (Q164R7)
- Rubrobacter xylanophilus (strain DSM 9941 / JCM 11954 / NBRC 16129 / PRD-1): pgk (Q1AUH7)
- Ruegeria pomeroyi (strain ATCC 700808 / DSM 15171 / DSS-3) (Silicibacter pomeroyi): pgk (Q5LR94)
- Ruegeria sp. (strain TM1040) (Silicibacter sp.): pgk (Q1GHP9)
- Ruthia magnifica subsp. Calyptogena magnifica: pgk (A1AVA8)
- Saccharolobus solfataricus (strain ATCC 35092 / DSM 1617 / JCM 11322 / P2) (Sulfolobus solfataricus): pgk (P50317)
- Saccharomyces cerevisiae (strain ATCC 204508 / S288c) (Baker's yeast): PGK1 (P00560)
- Saccharopolyspora erythraea (strain ATCC 11635 / DSM 40517 / JCM 4748 / NBRC 13426 / NCIMB 8594 / NRRL 2338): pgk (A4FBM5)
- Salinibacter ruber (strain DSM 13855 / M31): pgk (Q2S3A7)
- Salinispora arenicola (strain CNS-205): pgk (A8LW18)
- Salinispora tropica (strain ATCC BAA-916 / DSM 44818 / JCM 13857 / NBRC 105044 / CNB-440): pgk (A4XDR3)
- Salmonella agona (strain SL483): pgk (B5F5J4)
- Salmonella arizonae (strain ATCC BAA-731 / CDC346-86 / RSK2980): pgk (A9MRF1)
- Salmonella choleraesuis (strain SC-B67): pgk (Q57K45)
- Salmonella dublin (strain CT_02021853): pgk (B5FUI2)
- Salmonella enteritidis PT4 (strain P125109): pgk (B5QXJ6)
- Salmonella gallinarum (strain 287/91 / NCTC 13346): pgk (B5RE30)
- Salmonella heidelberg (strain SL476): pgk (B4THF3)
- Salmonella newport (strain SL254): pgk (B4T5H1)
- Salmonella paratyphi A (strain AKU_12601): pgk (B5BFN4)
- Salmonella paratyphi A (strain ATCC 9150 / SARB42): pgk (Q5PJI6)
- Salmonella paratyphi B (strain ATCC BAA-1250 / SPB7): pgk (A9N3Q5)
- Salmonella schwarzengrund (strain CVM19633): pgk (B4TV38)
- Salmonella typhi: pgk (P65703)
- Salmonella typhimurium (strain LT2 / SGSC1412 / ATCC 700720): pgk (P65702)
- Scenedesmus fuscus (Green alga) (Chlorella fusca): P36232
- Schistosoma mansoni (Blood fluke): PGK (P41759)
- Schizosaccharomyces pombe (strain 972 / ATCC 24843) (Fission yeast): pgk1 (O60101)
- Serratia proteamaculans (strain 568): pgk (A8GIV0)
- Shewanella baltica (strain OS155 / ATCC BAA-1091): pgk (A3D0U1)
- Shewanella baltica (strain OS185): pgk (A6WS76)
- Shewanella baltica (strain OS195): pgk (A9L1M3)
- Shewanella baltica (strain OS223): pgk (B8E5U4)
- Shewanella denitrificans (strain OS217 / ATCC BAA-1090 / DSM 15013): pgk (Q12QA3)
- Shewanella frigidimarina (strain NCIMB 400): pgk (Q087Q6)
- Shewanella halifaxensis (strain HAW-EB4): pgk (B0TUC1)
- Shewanella loihica (strain ATCC BAA-1088 / PV-4): pgk (A3QAX8)
- Shewanella oneidensis (strain ATCC 700550 / JCM 31522 / CIP 106686 / LMG 19005 / NCIMB 14063 / MR-1): pgk (Q8EIB1)
- Shewanella pealeana (strain ATCC 700345 / ANG-SQ1): pgk (A8H0N0)
- Shewanella piezotolerans (strain WP3 / JCM 13877): pgk (B8CU40)
- Shewanella putrefaciens (strain CN-32 / ATCC BAA-453): pgk (A4Y3S0)
- Shewanella sediminis (strain HAW-EB3): pgk (A8FRL4)
- Shewanella sp. (strain ANA-3): pgk (A0L0K6)
- Shewanella sp. (strain MR-4): pgk (Q0HM62)
- Shewanella sp. (strain MR-7): pgk (Q0HRM4)
- Shewanella sp. (strain W3-18-1): pgk (A1RN68)
- Shewanella woodyi (strain ATCC 51908 / MS32): pgk (B1KF21)
- Shigella boydii serotype 4 (strain Sb227): pgk (Q31WI5)
- Shigella dysenteriae serotype 1 (strain Sd197): pgk (Q32BY6)
- Shigella flexneri: pgk (P0A7A1)
- Shigella flexneri serotype 5b (strain 8401): pgk (Q0T0X4)
- Shigella sonnei (strain Ss046): pgk (Q3YXU6)
- Shouchella clausii (strain KSM-K16) (Alkalihalobacillus clausii): pgk (Q5WDK6)
- Sinorhizobium fredii (strain NBRC 101917 / NGR234): pgk (C3MIJ2)
- Sinorhizobium medicae (strain WSM419) (Ensifer medicae): pgk (A6UCV3)
- Sodalis glossinidius (strain morsitans): pgk (Q2NRD5)
- Solibacter usitatus (strain Ellin6076): pgk (Q01Y83)
- Sphingopyxis alaskensis (strain DSM 13593 / LMG 18877 / RB2256) (Sphingomonas alaskensis): pgk (Q1GTJ0)
- Spinacia oleracea (Spinach): P29409
- Spiroplasma citri: pgk (Q7WTU1)
- Staphylococcus aureus: pgk (P68820)
- Staphylococcus aureus (strain COL): pgk (Q5HHP4)
- Staphylococcus aureus (strain JH1): pgk (A6TZQ2)
- Staphylococcus aureus (strain JH9): pgk (A5IQX7)
- Staphylococcus aureus (strain MRSA252): pgk (Q6GIL7)
- Staphylococcus aureus (strain MSSA476): pgk (Q6GB57)
- Staphylococcus aureus (strain MW2): pgk (P68821)
- Staphylococcus aureus (strain Mu3 / ATCC 700698): pgk (A7WZS6)
- Staphylococcus aureus (strain Mu50 / ATCC 700699): pgk (P68819)
- Staphylococcus aureus (strain N315): pgk (P99135)
- Staphylococcus aureus (strain NCTC 8325 / PS 47): pgk (Q2G031)
- Staphylococcus aureus (strain Newman): pgk (A6QF82)
- Staphylococcus aureus (strain USA300 / TCH1516): pgk (A8Z1A1)
- Staphylococcus aureus (strain USA300): pgk (Q2FIM0)
- Staphylococcus aureus (strain bovine RF122 / ET3-1): pgk (Q2YSF1)
- Staphylococcus carnosus (strain TM300): pgk (B9DJJ6)
- Staphylococcus epidermidis (strain ATCC 12228 / FDA PCI 1200): pgk (Q8CTD6)
- Staphylococcus epidermidis (strain ATCC 35984 / DSM 28319 / BCRC 17069 / CCUG 31568 / BM 3577 / RP62A): pgk (Q5HQV3)
- Staphylococcus haemolyticus (strain JCSC1435): pgk (Q4L4K4)
- Staphylococcus saprophyticus subsp. saprophyticus (strain ATCC 15305 / DSM 20229 / NCIMB 8711 / NCTC 7292 / S-41): pgk (Q49W00)
- Stenotrophomonas maltophilia (strain K279a): pgk (B2FSF3)
- Stenotrophomonas maltophilia (strain R551-3): pgk (B4STV2)
- Sterkiella nova (Ciliate) (Oxytricha nova): PGK (O02609)
- Streptococcus agalactiae serotype III (strain NEM316): pgk (Q8E3F0)
- Streptococcus agalactiae serotype Ia (strain ATCC 27591 / A909 / CDC SS700): pgk (Q3JZB8)
- Streptococcus agalactiae serotype V (strain ATCC BAA-611 / 2603 V/R): pgk (Q8DXT0)
- Streptococcus equi subsp. equi (strain 4047): pgk (C0M940)
- Streptococcus equi subsp. zooepidemicus (strain H70): pgk (C0MF22)
- Streptococcus equi subsp. zooepidemicus (strain MGCS10565): pgk (B4U0W3)
- Streptococcus gordonii (strain Challis / ATCC 35105 / BCRC 15272 / CH1 / DL1 / V288): pgk (A8AUR9)
- Streptococcus mutans serotype c (strain ATCC 700610 / UA159): pgk (Q8DVV2)
- Streptococcus pneumoniae (strain 70585): pgk (C1C5M3)
- Streptococcus pneumoniae (strain ATCC 700669 / Spain 23F-1): pgk (B8ZLX5)
- Streptococcus pneumoniae (strain ATCC BAA-255 / R6): pgk (Q8DQX8)
- Streptococcus pneumoniae (strain CGSP14): pgk (B2IMA2)
- Streptococcus pneumoniae (strain Hungary19A-6): pgk (B1IA36)
- Streptococcus pneumoniae (strain JJA): pgk (C1CCP3)
- Streptococcus pneumoniae (strain P1031): pgk (C1CIZ1)
- Streptococcus pneumoniae (strain Taiwan19F-14): pgk (C1CQ04)
- Streptococcus pneumoniae serotype 19F (strain G54): pgk (B5E1U9)
- Streptococcus pneumoniae serotype 2 (strain D39 / NCTC 7466): pgk (Q04LZ5)
- Streptococcus pneumoniae serotype 4 (strain ATCC BAA-334 / TIGR4): pgk (Q97S89)
- Streptococcus pyogenes serotype M1: pgk (P68897)
- Streptococcus pyogenes serotype M12 (strain MGAS2096): pgk (Q1J9Y4)
- Streptococcus pyogenes serotype M12 (strain MGAS9429): pgk (Q1JK32)
- Streptococcus pyogenes serotype M18 (strain MGAS8232): pgk (Q8NZG3)
- Streptococcus pyogenes serotype M28 (strain MGAS6180): pgk (Q48RF9)
- Streptococcus pyogenes serotype M3 (strain ATCC BAA-595 / MGAS315): pgk (P0DD04)
- Streptococcus pyogenes serotype M3 (strain SSI-1): pgk (P0DD05)
- Streptococcus pyogenes serotype M4 (strain MGAS10750): pgk (Q1J4X9)
- Streptococcus pyogenes serotype M49 (strain NZ131): pgk (B5XIF1)
- Streptococcus pyogenes serotype M5 (strain Manfredo): pgk (A2RCM1)
- Streptococcus pyogenes serotype M6 (strain ATCC BAA-946 / MGAS10394): pgk (Q5XA18)
- Streptococcus sanguinis (strain SK36): pgk (A3CKQ4)
- Streptococcus suis (strain 05ZYH33): pgk (A4VSN8)
- Streptococcus suis (strain 98HAH33): pgk (A4VYY1)
- Streptococcus thermophilus (strain ATCC BAA-250 / LMG 18311): pgk (Q8VVB6)
- Streptococcus thermophilus (strain ATCC BAA-491 / LMD-9): pgk (Q03IS8)
- Streptococcus thermophilus (strain CNRZ 1066): pgk (Q5LY23)
- Streptococcus uberis (strain ATCC BAA-854 / 0140J): pgk (B9DVS0)
- Streptomyces avermitilis (strain ATCC 31267 / DSM 46492 / JCM 5070 / NBRC 14893 / NCIMB 12804 / NRRL 8165 / MA-4680): pgk (Q829W2)
- Streptomyces coelicolor (strain ATCC BAA-471 / A3(2) / M145): pgk (Q9Z519)
- Streptomyces griseus subsp. griseus (strain JCM 4626 / CBS 651.72 / NBRC 13350 / KCC S-0626 / ISP 5235): pgk (B1W0Z3)
- Sulfolobus acidocaldarius (strain ATCC 33909 / DSM 639 / JCM 8929 / NBRC 15157 / NCIMB 11770): pgk (Q4J939)
- Sulfurimonas denitrificans (strain ATCC 33889 / DSM 1251) (Thiomicrospira denitrificans (strain ATCC 33889 / DSM 1251)): pgk (Q30PQ4)
- Sulfurisphaera tokodaii (strain DSM 16993 / JCM 10545 / NBRC 100140 / 7) (Sulfolobus tokodaii): pgk (Q971K1)
- Sus scrofa (Pig): PGK1 (Q7SIB7), PGK2 (Q6RI85)
- Symbiobacterium thermophilum (strain DSM 24528 / JCM 14929 / IAM 14863 / T): pgk (Q67SW6)
- Synechococcus elongatus (strain ATCC 33912 / PCC 7942 / FACHB-805) (Anacystis nidulans R2): pgk (Q31P73)
- Synechococcus sp. (strain ATCC 27144 / PCC 6301 / SAUG 1402/1) (Anacystis nidulans): pgk (Q5N4Z6)
- Synechococcus sp. (strain CC9311): pgk (Q0I6M5)
- Synechococcus sp. (strain CC9605): pgk (Q3AGU1)
- Synechococcus sp. (strain CC9902): pgk (Q3AVX6)
- Synechococcus sp. (strain JA-2-3B'a(2-13)) (Cyanobacteria bacterium Yellowstone B-Prime): pgk (Q2JKX6)
- Synechococcus sp. (strain JA-3-3Ab) (Cyanobacteria bacterium Yellowstone A-Prime): pgk (Q2JXF0)
- Synechococcus sp. (strain RCC307): pgk (A5GW73)
- Synechococcus sp. (strain WH7803): pgk (A5GPB2)
- Synechocystis sp. (strain ATCC 27184 / PCC 6803 / Kazusa): pgk (P74421)
- Syntrophobacter fumaroxidans (strain DSM 10017 / MPOB): pgk (A0LJZ1)
- Teredinibacter turnerae (strain ATCC 39867 / T7901): pgk (C5BTP7)
- Tetrahymena pyriformis: PGK (O00871)
- Tetrahymena thermophila: PGK (P50313)
- Thermococcus kodakarensis (strain ATCC BAA-918 / JCM 12380 / KOD1) (Pyrococcus kodakaraensis (strain KOD1)): pgk (Q5JIG7)
- Thermococcus onnurineus (strain NA1): pgk (B6YWL5)
- Thermococcus sibiricus (strain DSM 12597 / MM 739): pgk (C6A0Y7)
- Thermomicrobium roseum (strain ATCC 27502 / DSM 5159 / P-2): pgk (B9KZ66)
- Thermoplasma acidophilum (strain ATCC 25905 / DSM 1728 / JCM 9062 / NBRC 15155 / AMRC-C165): pgk (Q9HJ95)
- Thermoplasma volcanium (strain ATCC 51530 / DSM 4299 / JCM 9571 / NBRC 15438 / GSS1): pgk (Q97BC6)
- Thermosipho africanus (strain TCF52B): pgk (B7IDG7)
- Thermosipho melanesiensis (strain DSM 12029 / CIP 104789 / BI429): pgk (A6LMG3)
- Thermosynechococcus vestitus (strain NIES-2133 / IAM M-273 / BP-1): pgk (Q8DGP7)
- Thermotoga maritima (strain ATCC 43589 / DSM 3109 / JCM 10099 / NBRC 100826 / MSB8): pgk/tpi (P36204)
- Thermotoga petrophila (strain ATCC BAA-488 / DSM 13995 / JCM 10881 / RKU-1): pgk (A5IJ98)
- Thermotoga sp. (strain RQ2): pgk (B1L8B8)
- Thermus thermophilus (strain ATCC 27634 / DSM 579 / HB8): pgk (P09403)
- Thermus thermophilus (strain ATCC BAA-163 / DSM 7039 / HB27): pgk (P62420)
- Thioalkalivibrio sulfidiphilus (strain HL-EbGR7): pgk (B8GP44)
- Thiobacillus denitrificans (strain ATCC 25259 / T1): pgk (Q3SMD2)
- Tolumonas auensis (strain DSM 9187 / NBRC 110442 / TA 4): pgk (C4LE53)
- Treponema denticola (strain ATCC 35405 / DSM 14222 / CIP 103919 / JCM 8153 / KCTC 15104): pgk (P62421)
- Treponema pallidum (strain DSM 117211 / Nichols): pgk (O83549)
- Treponema pallidum subsp. pallidum (strain SS14): pgk (B2S3D0)
- Trichlorobacter lovleyi (strain ATCC BAA-1151 / DSM 17278 / SZ) (Geobacter lovleyi): pgk (B3E9Q7)
- Trichoderma reesei (Filamentous fungus) (Hypocrea jecorina): pgk1 (P14228)
- Trichoderma viride (Hypocrea rufa): pgk1 (P24590)
- Trichodesmium erythraeum (strain IMS101): pgk (Q10Z46)
- Trichormus variabilis (strain ATCC 29413 / PCC 7937) (Anabaena variabilis): pgk (Q3MF40)
- Triticum aestivum (Wheat): P12782, P12783
- Tropheryma whipplei (strain TW08/27) (Whipple's bacillus): pgk (Q83HP8)
- Tropheryma whipplei (strain Twist) (Whipple's bacillus): pgk (Q83GI2)
- Trypanosoma brucei brucei: P08891, P07377, P07378, P08892, P08893
- Trypanosoma congolense: C1PGK (P41760), 56PGK (P41762)
- Ureaplasma parvum serovar 3 (strain ATCC 700970): pgk (Q9PQL2)
- Vesicomyosocius okutanii subsp. Calyptogena okutanii (strain HA): pgk (A5CXU9)
- Vibrio campbellii (strain ATCC BAA-1116): pgk (A7MTQ1)
- Vibrio cholerae serotype O1 (strain ATCC 39315 / El Tor Inaba N16961): pgk (P0C6Q3)
- Vibrio cholerae serotype O1 (strain ATCC 39541 / Classical Ogawa 395 / O395): pgk (A5F9G2)
- Vibrio parahaemolyticus serotype O3:K6 (strain RIMD 2210633): pgk (Q87LL1)
- Vibrio vulnificus (strain CMCP6): pgk (Q8DCA0)
- Vibrio vulnificus (strain YJ016): pgk (Q7MHL1)
- Volvox carteri (Green alga): PGK (Q9SBN4)
- Wigglesworthia glossinidia brevipalpis: pgk (Q8D2P9)
- Wolbachia pipientis subsp. Culex pipiens (strain wPip): pgk (B3CM25)
- Wolbachia pipientis wMel: pgk (P62422)
- Wolbachia sp. subsp. Brugia malayi (strain TRS): pgk (Q5GRV2)
- Wolbachia sp. subsp. Drosophila simulans (strain wRi): pgk (C0R4J5)
- Wolinella succinogenes (strain ATCC 29543 / DSM 1740 / CCUG 13145 / JCM 31913 / LMG 7466 / NCTC 11488 / FDC 602W) (Vibrio succinogenes): pgk (Q7M9C1)
- Xanthobacter flavus: pgk (P50314)
- Xanthobacter versatilis: pgk (A7IJW3)
- Xanthomonas campestris pv. campestris (strain 8004): pgk (Q4UY23)
- Xanthomonas campestris pv. campestris (strain ATCC 33913 / DSM 3586 / NCPPB 528 / LMG 568 / P 25): pgk (Q8P5Z4)
- Xanthomonas campestris pv. campestris (strain B100): pgk (B0RPF1)
- Xanthomonas citri pv. citri (strain 306): pgk (Q8PHB2)
- Xanthomonas euvesicatoria pv. vesicatoria (strain 85-10) (Xanthomonas campestris pv. vesicatoria): pgk (Q3BPW7)
- Xanthomonas oryzae pv. oryzae (strain KACC10331 / KXO85): pgk (Q5GXA2)
- Xanthomonas oryzae pv. oryzae (strain MAFF 311018): pgk (Q2P0F7)
- Xanthomonas oryzae pv. oryzae (strain PXO99A): pgk (B2SI21)
- Xylella fastidiosa (strain 9a5c): pgk (Q9PF55)
- Xylella fastidiosa (strain Temecula1 / ATCC 700964): pgk (Q87AH8)
- Yarrowia lipolytica (strain CLIB 122 / E 150) (Yeast) (Candida lipolytica): PGK1 (P29407)
- Yersinia enterocolitica serotype O:8 / biotype 1B (strain NCTC 13174 / 8081): pgk (A1JPR0)
- Yersinia pestis: pgk (Q8ZHH3)
- Yersinia pestis (strain Pestoides F): pgk (A4TI90)
- Yersinia pestis bv. Antiqua (strain Angola): pgk (A9R4J2)
- Yersinia pestis bv. Antiqua (strain Antiqua): pgk (Q1CB61)
- Yersinia pestis bv. Antiqua (strain Nepal516): pgk (Q1CEY3)
- Yersinia pseudotuberculosis serotype I (strain IP32953): pgk (Q666Q1)
- Yersinia pseudotuberculosis serotype IB (strain PB1/+): pgk (B2K0S0)
- Yersinia pseudotuberculosis serotype O:1b (strain IP 31758): pgk (A7FF05)
- Yersinia pseudotuberculosis serotype O:3 (strain YPIII): pgk (B1JNR1)
- Zymomonas mobilis subsp. mobilis (strain ATCC 31821 / ZM4 / CP4): pgk (P09404)

This is EC 2.7.2.3, phosphoglycerate kinase.
Class: Transferases (EC 2.-.-.-) > Transferring phosphorus-containing groups (EC 2.7.-.-) > Phosphotransferases with a carboxy group as acceptor (EC 2.7.2.-) (part 2 of 2)
